Cimetidine Metabolism Pathway (SMP0000617, PW000593)

Organism: Homo sapiens
Category: Metabolite Pathway / Drug Metabolism

Description
Cimetidine, sold as Tagamet, is a compound related to histamine. It is a H2 antagonist drug, also called H2RAs or H2 blockers, and was the first of this class to be discovered. H2 antagonist drugs compete with histamine to bind to the histamine H2-receptors found on the basolateral membrane of gastric parietal cells. This blocks histamine effects, resulting in reduced gastric acid secretion and a reduction in gastric volume and acidity. Cimetidine also helps to block pepsin and gastrin output, and due to the inhibition of gastric acid secretion, it is typically used to treat heartburn and ulcers. Cimetidine also blocks the activity of cytochrome P-450 enzymes CYP1A2, 2C9, 2C19, 2D6, 2E1 and 3A4, which may affect the metabolism of other drugs.

Proteins
Histamine H2 receptor (HRH2, P25021)

Metabolites
Cimetidine

Steps
1. Cimetidine => Histamine H2 receptor (HRH2)

References
PMID 2570417, PMID 6152495, PMID 1714721, PMID 7755641, PMID 10371214